Upk1b (MGI:MGI:98912)
GO-CAM causal activity model. Organism: Mus musculus.

Annotated activities:
- Upk1b acts causally upstream of or within response to bacterium [expression pattern: PMID 23012479]
Other statements:
- Upk1b (located in apical plasma membrane) [direct assay: PMID 8175808]